MNXR194676: reaction in the MetaNetX namespace

Reaction: quiannulatene + diphosphate = (2E,6E,10E,14E)-geranylfarnesyl diphosphate
Mass and charge balanced.

The same reaction in each source database:
- Rhea 66864: (2E,6E,10E,14E)-geranylfarnesyl diphosphate = quiannulatene + diphosphate
